Regulation of lipid metabolic process enabled by pparg Drer
GO-CAM causal activity model. Organism: Danio rerio.

Activities:
1. activity of pparg [PMID 35290539]
   is causally upstream of or within regulation of lipid metabolic process [PMID 35290539]

Gene products: pparg